 glycyl-tRNA synthetase

Organism: Escherichia coli K-12

Subunits
Glycyl-tRNA synthetase beta subunit (glyS, UniProt P00961), 2 copies, EC 6.1.1.14. Involved in arginine-tRNA ligase activity. ATP + glycine + tRNA(Gly) = AMP + diphosphate + glycyl-tRNA(Gly).
Glycyl-tRNA synthetase alpha subunit (glyQ, UniProt P00960), 2 copies, EC 6.1.1.14. Involved in nucleotide binding. ATP + glycine + tRNA(Gly) = AMP + diphosphate + glycyl-tRNA(Gly).

Reactions catalysed
Glycine + Adenosine triphosphate + Hydrogen Ion + tRNA(gly) => Adenosine monophosphate + Pyrophosphate + Glycyl-tRNA(Gly)